regulation of alternative mRNA splicing, via spliceosome enabled by prpf31 (D. rerio)
GO-CAM causal activity model. Organism: Danio rerio.

Activities:
1. activity of prpf31 [mutant phenotype: PMID 33476374]
   is causally upstream of or within regulation of alternative mRNA splicing, via spliceosome [mutant phenotype: PMID 33476374]

2. activity of prpf31 [mutant phenotype: PMID 33476374]
   is causally upstream of or within retina development in camera-type eye [mutant phenotype: PMID 33476374]

Gene products: prpf31